One subsystem of Curated model of A. baumannii ATCC 19606 (BioModels MODEL2406250008), a genome-scale metabolic model of Acinetobacter baumannii ATCC 19606 = CIP 70.34 = JCM 6841: 22 reactions and 35 genes.

1. Acetyl-CoA:carbon-dioxide ligase (ADP-forming), EC 6.4.1.2
   Acetyl-CoA + ATP + HCO3- -> Malonyl-CoA + ADP + Orthophosphate  (cytoplasm)
   Genes: (PROKKA_02610 or PROKKA_01722 or PROKKA_02609 or PROKKA_00534) and (PROKKA_03741 or PROKKA_02609 or PROKKA_03601)

2. Malonyl-CoA:[acyl-carrier-protein] S-malonyltransferase, EC 2.3.1.39, 2.3.1.85, 2.3.1.86, 2.3.1.-
   Malonyl-CoA + Acyl-carrier protein <-> Malonyl-[acyl-carrier protein] + CoA  (cytoplasm)
   Genes: PROKKA_03248 and PROKKA_00378

3. Acyl-[acyl-carrier-protein]:malonyl-[acyl-carrier-protein] C-acyltransferase (decarboxylating), EC 2.3.1.41, 2.3.1.85, 2.3.1.86, 2.3.1.179, 2.3.1.-
   Malonyl-[acyl-carrier protein] + Acetyl-[acyl-carrier protein] <-> CO2 + Acyl-carrier protein + Acetoacetyl-[acp]  (cytoplasm)
   Genes: PROKKA_01021

4. Acetyl-CoA:[acyl-carrier-protein] S-acetyltransferase, EC 2.3.1.38, 2.3.1.85, 2.3.1.86, 2.3.1.-
   Acetyl-CoA + Acyl-carrier protein -> Acetyl-[acyl-carrier protein] + CoA  (cytoplasm)
   Genes: PROKKA_03462

5. dodecanoyl-[acyl-carrier-protein]:malonyl-[acyl-carrier-protein] C-acyltransferase (decarboxylating), EC 2.3.1.41, 2.3.1.85, 2.3.1.86, 2.3.1.179, 2.3.1.-
   Malonyl-[acyl-carrier protein] + Dodecanoyl-[acyl-carrier protein] -> CO2 + Acyl-carrier protein + 3-Oxotetradecanoyl-[acp]  (cytoplasm)
   Genes: PROKKA_01021

6. butyryl-[acyl-carrier protein]:malonyl-[acyl-carrier-protein] C-acyltransferase (decarboxylating), EC 2.3.1.41, 2.3.1.85, 2.3.1.86, 2.3.1.179, 2.3.1.-
   Malonyl-[acyl-carrier protein] + Butyryl-[acp] -> CO2 + Acyl-carrier protein + 3-Oxohexanoyl-[acp]  (cytoplasm)
   Genes: PROKKA_01021

7. hexanoyl-[acyl-carrier protein]:malonyl-[acyl-carrier-protein] C-acyltransferase (decarboxylating), EC 2.3.1.41, 2.3.1.85, 2.3.1.86, 2.3.1.179, 2.3.1.-
   Malonyl-[acyl-carrier protein] + Hexanoyl-[acp] -> CO2 + Acyl-carrier protein + 3-Oxooctanoyl-[acp]  (cytoplasm)
   Genes: PROKKA_01021

8. Octanoyl-[acyl-carrier protein]:malonyl-[acyl-carrier-protein] C-acyltransferase (decarboxylating), EC 2.3.1.41, 2.3.1.85, 2.3.1.86, 2.3.1.179, 2.3.1.-
   Malonyl-[acyl-carrier protein] + Octanoyl-[acp] -> CO2 + Acyl-carrier protein + 3-Oxodecanoyl-[acp]  (cytoplasm)
   Genes: PROKKA_01021

9. Decanoyl-[acyl-carrier protein]:malonyl-[acyl-carrier-protein] C-acyltransferase (decarboxylating), EC 2.3.1.41, 2.3.1.85, 2.3.1.86, 2.3.1.179, 2.3.1.-
   Malonyl-[acyl-carrier protein] + Decanoyl-[acp] -> CO2 + Acyl-carrier protein + 3-Oxododecanoyl-[acp]  (cytoplasm)
   Genes: PROKKA_01021

10. Tetradecanoyl-[acyl-carrier protein]:malonyl-[acyl-carrier-protein] C-acyltransferase (decarboxylating), EC 2.3.1.41, 2.3.1.85, 2.3.1.86, 2.3.1.179, 2.3.1.-
   Malonyl-[acyl-carrier protein] + Tetradecanoyl-[acp] -> CO2 + Acyl-carrier protein + 3-Oxohexadecanoyl-[acp]  (cytoplasm)
   Genes: PROKKA_01021

11. Hexadecanoyl-[acp] + Malonyl-[acyl-carrier protein] REVERSIBLE_RXN_SIGN 3-Oxostearoyl-[acp] + Acyl-carrier protein + CO2 Hexadecanoyl-[acp] + Malonyl-[acyl-carrier protein], EC 2.3.1.41, 2.3.1.179, 2.3.1.199, 2.3.1.-
   Malonyl-[acyl-carrier protein] + Hexadecanoyl-[acp] -> CO2 + Acyl-carrier protein + 3-Oxostearoyl-[acp]  (cytoplasm)
   Genes: PROKKA_01021

12. butanoyl-CoA:electron-transfer flavoprotein 2,3-oxidoreductase, EC 1.3.3.6, 1.3.8.1, 1.3.8.7, 1.3.99.-
   FAD + Butanoyl-CoA <-> Crotonoyl-CoA + FADH2  (cytoplasm)
   Genes: PROKKA_02811

13. (S)-3-hydroxybutanoyl-CoA hydro-lyase, EC 4.2.1.17
   (S)-3-Hydroxybutanoyl-CoA <-> Crotonoyl-CoA + H2O  (cytoplasm)
   Genes: PROKKA_00996 or PROKKA_00568 or PROKKA_03338 or PROKKA_03672 or PROKKA_03728 or PROKKA_03089 or PROKKA_01638 or PROKKA_02023 or PROKKA_03742 or PROKKA_03721 or PROKKA_03671 or PROKKA_00204 or PROKKA_00821 or PROKKA_00997

14. (S)-3-Hydroxybutanoyl-CoA:NAD+ oxidoreductase, EC 1.1.1.35
   (S)-3-Hydroxybutanoyl-CoA + NAD+ <-> Acetoacetyl-CoA + NADH + H+  (cytoplasm)
   Genes: PROKKA_03590 or PROKKA_02492 or PROKKA_00821

15. steroyl-CoA,hydrogen-donor:oxygen oxidoreductase, EC 1.14.19.1
   Oxygen + 2 H+ + Stearoyl-CoA + 2 Ferrocytochrome b5 <-> 2 H2O + Oleoyl-CoA + 2 Ferricytochrome b5  (cytoplasm)
   Genes: PROKKA_01734 and PROKKA_02431

16. hexanoyl-CoA:electron-transfer flavoprotein 2,3-oxidoreductase, EC 1.3.3.6, 1.3.8.1, 1.3.8.7, 1.3.8.8, 1.3.99.-
   FAD + Hexanoyl-CoA <-> FADH2 + trans-Hex-2-enoyl-CoA  (cytoplasm)
   Genes: PROKKA_02811

17. terminal alkane-1-monooxygenase, EC 1.14.15.3
   Dodecanoyl-[acyl-carrier protein] + Oxygen + Reduced rubredoxin -> beta-hydroxy dodecanoic acid + Oxidized rubredoxin + Acyl-carrier protein  (cytoplasm)
   Genes: PROKKA_03039

18. aldehyde dehydrogenase, EC 1.2.1.3
   Aldehyde + NAD+ <-> 0.015 Decanoic acid + 0.048 Dodecanoic acid + 0.003 Tetradecanoic acid + 0.003 Pentadecanoic acid + 0.281 Hexadecanoic acid + 0.192 (9Z)-Hexadecenoic acid + 0.017 Heptadecanoic acid + 0.016 Heptadecenoic acid + 0.008 Octadecanoic acid + 0.375 (9Z)-Octadecenoic acid + 0.041 beta-hydroxy dodecanoic acid + NADH  (cytoplasm)
   Genes: PROKKA_03701 or PROKKA_02119 or PROKKA_02541 or PROKKA_00219

19. Palmitate:CoA ligase (AMP-forming), EC 6.2.1.3
   ATP + CoA + Hexadecanoic acid -> Diphosphate + AMP + Palmitoyl-CoA  (cytoplasm)
   Genes: PROKKA_02813

20. terminal alkane-1-monooxygenase, EC 1.14.15.3
   Dodecanoyl-[acyl-carrier protein] + Oxygen + FADH2 -> beta-hydroxy dodecanoic acid + FAD + Acyl-carrier protein  (cytoplasm)
   Genes: PROKKA_03039

21. terminal alkane-1-monooxygenase, EC 1.14.15.3
   Tetradecanoyl-[acp] + Oxygen + Reduced rubredoxin -> beta-hydroxy tetradecanoic acid + Oxidized rubredoxin + Acyl-carrier protein  (cytoplasm)
   Genes: PROKKA_03039

22. terminal alkane-1-monooxygenase, EC 1.14.15.3
   Tetradecanoyl-[acp] + Oxygen + FADH2 -> beta-hydroxy tetradecanoic acid + FAD + Acyl-carrier protein  (cytoplasm)
   Genes: PROKKA_03039

Subsystem: Fatty acid metabolism